Tricarboxylic acid cycle in Rickettsia massiliae (strain Mtu5)

Class: Carbohydrate metabolism

Sub-pathway: succinate from succinyl-CoA (ligase route)
Step 1 of 1: Succinate--CoA ligase [ADP-forming] subunit beta, gene sucC (RMA_0614), UniProt A8F1K7, EC 6.2.1.5
  succinyl-CoA + ADP + phosphate => succinate + ATP + CoA [RHEA:17661]
  succinyl-CoA + GDP + phosphate => GTP + succinate + CoA [RHEA:22120]
  Cofactors: Mg(2+)
  Evidence for the pathway: by sequence model
